superpathway of L-cysteine biosynthesis (fungi)

Organisms with evidence: Helicobacter pylori 26695, Homo sapiens, Saccharomyces cerevisiae, Rattus norvegicus, Escherichia coli str. K-12 substr. MG1655, Corynebacterium striatum, Arabidopsis thaliana, Leptospira meyeri, Corynebacterium glutamicum ATCC 13032, Agrobacterium fabrum str. C58, Corynebacterium glutamicum
Source: MetaCyc
The source copy stores no step order; order and directions below are inferred from shared metabolites.

Identifier: PWY-6293
Pathway class: L-cysteine Biosynthesis
Sub-pathways: homocysteine and cysteine interconversion; L-homocysteine biosynthesis
Linked pathways: L-homoserine -> L-homoserine biosynthesis; hydrogen sulfide -> assimilatory sulfate reduction I
Expected taxonomic range: Fungi

Steps:
1. L-cystathionine + H2O <=> L-serine + L-homocysteine (EC 4.2.1.22; CYSTATHIONINE-BETA-SYNTHASE-RXN)
   enzyme: cystathionine β-synthase [Helicobacter pylori], encoded by cysK (HP_0107)
   enzyme: cystathionine β-synthase [Homo sapiens], encoded by CBS (P35520); cofactors: heme c, pyridoxal 5'-phosphate; activated by S-adenosyl-L-methionine
   enzyme: cystathionine β-synthase [Saccharomyces cerevisiae], encoded by CYS4 (YGR155W); cofactors: pyridoxal 5'-phosphate
   enzyme: cystathionine β-synthase [Rattus norvegicus], encoded by Cbs (P32232); cofactors: pyridoxal 5'-phosphate; activated by hydroxylamine
2. L-cystathionine + H2O => L-homocysteine + pyruvate + ammonium (EC 4.4.1.13; CYSTATHIONINE-BETA-LYASE-RXN)
   enzyme: cystathionine β-lyase [Escherichia coli], encoded by malY (b1622); cofactors: pyridoxal 5'-phosphate; located in cytosol
   enzyme: L-cystathionine β-lyase [Corynebacterium striatum], encoded by metC (Q64HC5); cofactors: pyridoxal 5'-phosphate
   enzyme: cystathionine β-lyase [Saccharomyces cerevisiae], encoded by STR3 (YGL184C); cofactors: pyridoxal 5'-phosphate; located in peroxisomal membrane
   enzyme: cystathionine β-lyase [Escherichia coli], encoded by metC (b3008); cofactors: pyridoxal 5'-phosphate; inhibited by trifluoroalanine (irreversible), L-cysteine (competitive), (2S,3E)-2-amino-4-(2-aminoethoxy)but-3-enoate (competitive); located in cytosol
   enzyme: cystathionine β-lyase [Arabidopsis thaliana], encoded by CBL1 (At3g57050); cofactors: pyridoxal 5'-phosphate; inhibited by (2S,3E)-2-amino-4-(2-aminoethoxy)but-3-enoate
3. H+ + L-homocysteine + acetate <=> O-acetyl-L-homoserine + hydrogen sulfide (EC 2.5.1.49; ACETYLHOMOSER-CYS-RXN)
   enzyme: O-acetylhomoserine sulfhydrylase [Leptospira meyeri], encoded by metY (P94890); inhibited by S-adenosyl-L-methionine, L-methionine
   enzyme: O-acetylhomoserine sulfhydrylase [Corynebacterium glutamicum], encoded by metY (Cgl0653)
   enzyme: O-acetylhomoserine sulfhydrylase, gene not recorded; cofactors: pyridoxal 5'-phosphate; inhibited by L-homoserine, O-acetyl-L-serine, L-methionine
   enzyme: O-acetylhomoserine sulfhydrylase [Saccharomyces cerevisiae], encoded by met17 (YLR303W); cofactors: pyridoxal 5'-phosphate; inhibited by L-methionine (competitive), L-homoserine (competitive), O-succinyl-L-homoserine (competitive), L-penicillamine, semicarbazide, phenylhydrazine, hydroxylamine
   follows step 1
4. O-acetyl-L-homoserine + coenzyme A <=> L-homoserine + acetyl-CoA (EC 2.3.1.31; HOMOSERINE-O-ACETYLTRANSFERASE-RXN)
   enzyme: homoserine O-acetyltransferase [Agrobacterium tumefaciens], encoded by metA (Atu2718)
   enzyme: homoserine O-acetyltransferase [Corynebacterium glutamicum], encoded by metX (Cgl0652)
   enzyme: homoserine O-acetyltransferase [Leptospira meyeri], encoded by metX (P94891)
   enzyme: homoserine O-acetyltransferase, gene not recorded; inhibited by L-selenomethionine, L-methionine, trifluoromethionine, α-methylmethionine, S-adenosyl-L-methionine (noncompetitive), L-ethionine
   enzyme: homoserine O-acetyltransferase [Saccharomyces cerevisiae], encoded by met2 (YNL277W); inhibited by L-homocysteine, S-adenosyl-L-methionine, L-cysteine, O-acetyl-L-serine, O-succinyl-L-homoserine, O-phospho-L-homoserine, penicillamine, S-adenosyl-L-homocysteine, O-acetyl-L-homoserine
5. L-cystathionine + H2O => L-cysteine + 2-oxobutanoate + ammonium (EC 4.4.1.1; RXN-15130)
   enzyme: cystathionine γ-lyase [Saccharomyces cerevisiae], encoded by CYS3 (YAL012W); cofactors: pyridoxal 5'-phosphate
   enzyme: cystathionine γ-lyase [Rattus norvegicus], encoded by Cth (P18757)
   enzyme: cystathionine γ-lyase [Homo sapiens], encoded by CTH (P32929); cofactors: pyridoxal 5'-phosphate
6. L-cystathionine + succinate + H+ <=> O-succinyl-L-homoserine + L-cysteine (EC 2.5.1.48; O-SUCCHOMOSERLYASE-RXN)
   enzyme: cystathionine γ-synthase [Saccharomyces cerevisiae], encoded by STR2 (YJR130C)
   enzyme: O-succinylhomoserine(thiol)-lyase [Escherichia coli], encoded by metB (b3939); cofactors: pyridoxal 5'-phosphate; located in cytosol
   enzyme: cystathionine γ-lyase [Helicobacter pylori], encoded by metB (HP_0106)

Genes (18): cysK, CBS, CYS4, Cbs, malY, metC, STR3, CBL1, metY, met17, metA, metX, met2, CYS3, Cth, CTH, STR2, metB
